# Proton glutamate symport protein (gltP, PA5479); also called Glutamate-aspartate carrier protein

Organism: Pseudomonas aeruginosa PAO1
Location: Cell inner membrane; Multi-pass membrane protein
General function: Involved in sodium:dicarboxylate symporter activity
Specific function: This carrier protein is part of the Na(+)-independent, binding-protein-independent glutamate-aspartate transport system

## Metabolites
Hydrogen ion; L-Aspartic acid; L-Glutamate

## Gene Ontology
Component: cell part; membrane
Function: carboxylic acid transmembrane transporter activity; dicarboxylic acid transmembrane transporter activity; organic acid transmembrane transporter activity; sodium:dicarboxylate symporter activity; substrate-specific transmembrane transporter activity; transmembrane transporter activity; transporter activity
Process: carboxylic acid transport; dicarboxylic acid transport; establishment of localization; organic acid transport; transport